MNXR121143: melibionate:proton symport

Reaction: PMF [side 1] + melibionic acid [side 1] = PMF [side 2] + melibionic acid [side 2]
Mass and charge balanced. Transport between compartments.
Compounds:
- PMF (MNXM01; mnx:PMF), H, charge 1, SMILES [H+]
- melibionic acid (MNXM61339; chebi:75299), C12H22O12, charge 0, SMILES O=C(O)[C@H](O)[C@@H](O)[C@H](O)[C@H](O)CO[C@H]1O[C@H](CO)[C@H](O)[C@H](O)[C@H]1O

The same reaction in each source database:
- MetaCyc RXN-17755 (melibionate:proton symport): H+ [outside] + melibionate [outside] <=> H+ [inside] + melibionate [inside]
- ModelSEED rxn29587 (TRANS-RXNAVI-26524.ce.brachyexp.CPD-3801_CPD-3801; melibionate:proton symport): H+ [outside] + 6-O-alpha-D-galactopyranosyl-D-gluconic acid [outside] = H+ [inside] + 6-O-alpha-D-galactopyranosyl-D-gluconic acid [inside]
